Illustration of the mechanism of DHA inhibiting T-ALL cell viability, inducing ferroptosis by modulating the SLC7A11-GPX4 signaling pathway and provoking ER stress
Dihydroartemisinin induces ferroptosis in T cell acute lymphoblastic leukemia cells by downregulating SLC7A11 and activating the ATF4‑CHOP signaling pathway. Na Tang, et al. Oncol Lett. 2024 Jul;28(1). PMC11153983, F6

Illustration of the mechanism of DHA inhibiting T-ALL cell viability, inducing ferroptosis by modulating the SLC7A11-GPX4 signaling pathway and provoking ER stress. DHA, dihydroartemisinin; ER, endoplasmic reticulum; GPX4, GSH peroxidase 4; GSH, glutathione; ROS, reactive oxygen species; T-ALL, T-cell acute lymphoblastic leukemia

Candidate Homo sapiens genes, from OCR of the figure and alias matching: SLC7A11, SLC3A2, GPX4, ATF4
